Reaction: NADH + (9Z,12Z)-octadecadienoate + H(+) + O2 = (6Z,9Z,12Z)-octadecatrienoate + NAD(+) + 2 H2O
Mass and charge balanced.
Compounds:
- NADH (MNXM10; chebi:57945), C21H27N7O14P2, charge -2, SMILES NC(=O)C1=CN([C@@H]2O[C@H](COP(=O)([O-])OP(=O)([O-])OC[C@H]3O[C@@H](N4C=NC5=C4N=CN=C5N)[C@H](O)[C@@H]3O)[C@@H](O)[C@H]2O)C=CC1
- (9Z,12Z)-octadecadienoate (MNXM1108069; chebi:30245), C18H31O2, charge -1, SMILES CCCCC/C=C\C/C=C\CCCCCCCC(=O)[O-]
- H(+) (MNXM1; mnx:PROTON), H, charge 1, SMILES [H+]
- O2 (MNXM735438; chebi:15379), O2, charge 0, SMILES O=O
- (6Z,9Z,12Z)-octadecatrienoate (MNXM3995; chebi:32391), C18H29O2, charge -1, SMILES CCCCC/C=C\C/C=C\C/C=C\CCCCC(=O)[O-]
- NAD(+) (MNXM8; chebi:57540), C21H26N7O14P2, charge -1, SMILES NC(=O)C1=CC=C[N+]([C@@H]2O[C@H](COP(=O)([O-])OP(=O)([O-])OC[C@H]3O[C@@H](N4C=NC5=C4N=CN=C5N)[C@H](O)[C@@H]3O)[C@@H](O)[C@H]2O)=C1
- H2O (WATER; mnx:WATER), H2O, charge 0, SMILES [H]O[H]

The same reaction in each source database:
- BiGG: 2 H2O H2O + Nicotinamide adenine dinucleotide + Gamma-linolenic acid = H+ + Nicotinamide adenine dinucleotide - reduced + O2 O2 + Linoleic acid (all cis C18:2) n-6

Names: Linoleoyl-CoA delta6-desaturase

Source identifiers: BiGG LNLCCOADS
MetaNetX MNXR101104
